12-ethyl-8-propyl-3-vinylbacteriochlorophyllide d (cpd35529) in ModelSEED biochemistry

formula C35H35MgN4O3, charge -1, mass 582.984; SMILES C=CC1:C(C):C2:C:C3:[N]4->[Mg]56[N]:2:C:1:C:C1:C(C):C(CCC):C(:C:C2:C(CC):C7:C(:C(:C:4[C@@H](CCC(=O)[O-])[C@@H]3C)CC7=O):[N]:25):[N]:1~6

Synonyms: 3V[P,E]-bacteriochlorophyllide d

MetaCyc CPD-18843

Formed in:
- S-Adenosyl-L-methionine + 3V[E,E]-bacteriochlorophyllide d <=> S-Adenosyl-homocysteine + H+ + 12-ethyl-8-propyl-3-vinylbacteriochlorophyllide d (rxn40635, EC 2.1.1.332)
- 12-ethyl-8-propylbacteriochlorophyllide d <=> H2O + 12-ethyl-8-propyl-3-vinylbacteriochlorophyllide d (rxn44429)
Consumed in:
- S-Adenosyl-L-methionine + 12-ethyl-8-propyl-3-vinylbacteriochlorophyllide d <=> S-Adenosyl-homocysteine + H+ + 12-ethyl-8-isobutyl-3-vinylbacteriochlorophyllide d (rxn46874)